NFIC: innate immunity interactions
Curated in InnateDB. Organism: Homo sapiens.

NFIC interacts with EGR1 (physical association; NFIC dna). chromatin immunoprecipitation assay, prostate cancer cell line, PMID 19032775